Ligand: smp-2
Organism: Caenorhabditis elegans

Receptors in cell-cell communication lists:
plx-1: listed by Armingol 2022; Cell migration; secreted; Semaphorin to Plexin (semaphorin receptor); literature supported
plx-2 (Plexin-2): listed by Armingol 2022; Cell migration; secreted; Semaphorin to Plexin (semaphorin receptor); putative based on literature